Complex: Ubiquitin E3 ligase (Fbxo32, Skp1a, Cul1, Rbx1)
Species: Mus musculus
Database: CORUM
Description: Ubiquitin E3 ligases covalently attach ubiquitin to a lysine residue on a target protein. Polyubiquitination marks proteins for degradation by the proteasome. Atrogin-1 (Fbxo32) is one of the few examples of an F-box protein or Ub-protein ligase (E3) expressed in a tissue-specific manner (striated muscles) and appears to be a critical component in the enhanced proteolysis leading to muscle atrophy in diverse diseases.
Functions: protein ubiquitination; proteasome-mediated ubiquitin-dependent protein catabolic process; ubiquitin-dependent protein catabolic process
Cell line: striated muscle
Purification: anti tag coimmunoprecipitation
Reference: PMID 11717410

Subunits (4):
- Cul1 (cullin 1): Cullin-1
- Skp1 (S-phase kinase-associated protein 1): S-phase kinase-associated protein 1
- Fbxo32 (F-box protein 32): F-box only protein 32
- Rbx1 (ring-box 1): E3 ubiquitin-protein ligase RBX1
